Organism: Homo sapiens
Source: HGNC, mainclass

Members (4):
ARR3, ARRB1, ARRB2, SAG

Category: Classical arrestins